SEPTIN10 (septin 10)
Signalling relations curated in SPIKE. Organism: Homo sapiens.

- Upstream: ATR regulates (effect not stated) SEPTIN10 by phosphorylation. Stokes et al (Comb Lab) [Stokes 2007, PMID 18077418]